riboflavin synthase (RIB5, UniProt P38145)

Organism: Saccharomyces cerevisiae S288C
EC: 2.5.1.9

Reactions catalysed:
6,7-dimethyl-8-(D-ribityl)lumazine => Riboflavin + 5-Amino-6-ribitylamino uracil

Function:
Catalyzes the dismutation of two molecules of 6,7-dimethyl-8-ribityllumazine, resulting in the formation of riboflavin and 5-amino-6-(D-ribitylamino)uracil.